MNXR172116: pterin deaminase

Reaction: 2,4-Dihydroxy-6-formylpteridine + NH4(+) = 2-amino-4-oxopteridine-6-carbaldehyde + H2O
Not balanced or not checked.
EC numbers: 3.5.4.11 (pterin deaminase)

The same reaction in each source database:
- SABIO-RK 14220: H2O + 6-Formylpterin = NH3 + 2,4-Dihydroxy-6-formylpteridine
